Enzymatic reactions in the mevalonate (MVA) pathway in T
Multi-omics analysis of Taiwanofungus gaoligongensis: effects of different cultivation methods on secondary metabolites. Tingwen He, et al. Front Microbiol. 2025;16(NA). PMC12355660, F7

Enzymatic reactions in the mevalonate (MVA) pathway in T. gaoligongensis, and the expression of some key genes. GLG, T. gaoligongensis fruiting bodies; NZJB, mycelia cultured in fungal cultivation bags containing C. kanehirae substrate; XZJB, mycelia cultured in fungal cultivation bags containing C. camphora substrate; DM, mycelia cultured on rice medium
